Organism: Homo sapiens
Source: DEPOD

Protein substrates and sites (7):
- ITGB1 (integrin subunit beta 1): (in vivo); PMID 19930715, 16472776
- NHERF1 (NHERF family PDZ scaffold protein 1): (in vivo); PMID 25897829
- BCAR1 (BCAR1 scaffold protein, Cas family member): (in vivo); PMID 11355880
- STMN1 (stathmin 1): (in vivo); PMID 20806969
- EZR (ezrin): Thr-567 RDKYKtLRQIR (in vitro and in vivo); PMID 18078820
- KRT8 (keratin 8): Ser-74, Ser-432 NQSLLsPLVLE, YGGLTsPGLSY (in vivo); PMID 19115206
- NUCLEOLIN (nucleolin multifunctional protein): (in vivo); PMID 20860603

Phosphatase: PTP4A3 (protein tyrosine phosphatase 4A3)
